MNXR168359: reaction in the MetaNetX namespace

Reaction: 1,2-dihexadecanoyl-sn-glycero-3-phospho-(1D-myo-inositol-3,4,5-trisphosphate) (MNXM76877) + H2O (WATER) = 1,2-dihexadecanoyl-sn-glycero-3-phospho-(1D-myo-inositol-3,4-bisphosphate) (MNXM9019) + phosphate (MNXM9)
Mass and charge balanced.
Compounds:
- 1,2-dihexadecanoyl-sn-glycero-3-phospho-(1D-myo-inositol-3,4,5-trisphosphate) (MNXM76877; chebi:83420), C41H75O22P4, charge -7, SMILES CCCCCCCCCCCCCCCC(=O)OC[C@H](COP(=O)([O-])O[C@H]1[C@H](O)[C@@H](OP(=O)([O-])[O-])[C@H](OP(=O)([O-])[O-])[C@@H](OP(=O)([O-])[O-])[C@H]1O)OC(=O)CCCCCCCCCCCCCCC
- H2O (WATER; mnx:WATER), H2O, charge 0, SMILES [H]O[H]
- 1,2-dihexadecanoyl-sn-glycero-3-phospho-(1D-myo-inositol-3,4-bisphosphate) (MNXM9019; chebi:83422), C41H76O19P3, charge -5, SMILES CCCCCCCCCCCCCCCC(=O)OC[C@H](COP(=O)([O-])O[C@H]1[C@H](O)[C@@H](O)[C@H](OP(=O)([O-])[O-])[C@@H](OP(=O)([O-])[O-])[C@H]1O)OC(=O)CCCCCCCCCCCCCCC
- phosphate (MNXM9; chebi:43474), HO4P, charge -2, SMILES [H]OP(=O)([O-])[O-]

The same reaction in each source database:
- Rhea 43556: 1,2-dihexadecanoyl-sn-glycero-3-phospho-(1D-myo-inositol-3,4,5-trisphosphate) + H2O = 1,2-dihexadecanoyl-sn-glycero-3-phospho-(1D-myo-inositol-3,4-bisphosphate) + phosphate
